Reaction: (3S)-hydroxydecanoyl-CoA + (R)-carnitine = CoA + 3-hydroxydecanoylcarnitine
Mass and charge balanced.

The same reaction in each source database:
- BiGG: Coenzyme A + 3-hydroxydecanoylcarnitine = (S)-3-Hydroxydecanoyl-CoA + L-Carnitine

Names: Production of 3-OHdecanoylcarnitinec

Source identifiers: BiGG C10OHc
MetaNetX MNXR96376
